Caption: At GABAergic NMJs (left), binding of axon-derived MADD-4S, neurexin NRX-1, or both, to neuroligin NLG-1 on muscle triggers postsynaptic clustering of GABAARs in a PDZ binding motif-dependent manner (solid arrows). MADD-4S or MADD-4L binding to UNC-40/DCC on muscle also stabilizes GABAARs through an unknown signaling pathway (dashed arrows). At cholinergic NMJs (right), MADD-4L is required for the proper synaptic localization of N-AChRs and of an L-AChR-LEV9-LEV10 complex (solid arrows). There may be additional interactions between MADD-4 and presynaptic NLG-1 (gray arrows) and roles for NRX-1 if it is also expressed at cholinergic presynaptic sites.
Paper: Inhibitory Synapses Get Madd for Neuroligin. Peng Zhang, et al. Neuron. 2015 Jun 17;86(6):1321-1324. PMC4806780, F1
Pathway figure: Inhibitory Synapses Get Madd for Neuroligin
